Regulon: MetR regulon
Organism: Cellvibrio japonicus Ueda107
Source: RegPrecise 3
Regulator type: Transcription factor
Regulation mode: repressor (activator)
Size: 2 genes in 2 operons
Method: comparative genomics reconstruction; positions are relative to the first gene's start codon
Biological process: Methionine biosynthesis
Effector: Homocysteine
Regulator family: LysR
Regulator locus tag: CJA_2446
Regulog: MetR - Oceanospirillales/Alteromonadales

Regulated operons:
Operon metR
  Sites: ATGAATCAAACTGAT at -115 (score 4); ATGAATTTAATTAAT at -84 (score 4.7)
  metR (CJA_2446): Homocysteine-responsive transcriptional regulator of methionine metabolism, LysR family
Operon metE
  Site: ATTAATTAAATTCAT at -138 (score 4.7)
  metE (CJA_2448): 5-methyltetrahydropteroyltriglutamate--homocysteine methyltransferase (EC 2.1.1.14)
